Product of AS of pre-mRNA: lncRNA
Long non-coding RNAs are involved in alternative splicing and promote cancer progression. Jiawei Ouyang, et al. Br J Cancer. 2022 May 3;126(8):1113-1124. PMC9023592, F1

a Splicing factor hnRNPE1 promotes proximal 5′ splice‐site selection in exon 12, thus inducing the production of PNUTS mRNA. The absence of hnRNPE1 facilitates the generation of the lncRNA-PNUTS isoform, which promotes tumour development by competitively binding with miR-205 to upregulate ZEB1. b IFNγ promotes the generation of the PD-L1-lnc isoform and PD-L1-lnc activates the transcriptional activity of c-myc through the formation of a heterodimer with Max to promote the development of tumours. c In oral squamous cell carcinoma, exon 2 and 3 skipping of ORAOV1 pre-mRNA leads to the formation of the lncRNA ORAOV1-B isoform, which activates the TNF-κB/TNFα loop pathway by binding with HSP90.

Possible Homo sapiens genes, matched automatically to the figure's text: IFNG, ZEB1, MAX, IFITM1, IFIT1, IFI6
